The flagellar transcriptional regulatory cascade for Campylobacter jejuni and Helicobacter pylori
Motility and Chemotaxis in Campylobacter and Helicobacter. Paphavee Lertsethtakarn, et al. Annu Rev Microbiol. 2011;65:389-410. PMC6238628, F2

The flagellar transcriptional regulatory cascade for Campylobacter jejuni and Helicobacter pylori. The flagellar genes and respective proteins included in the flagellar transcriptional cascade are shown. These factors are color-coded on the basis of their classification in the transcriptional regulatory cascade: red (class 1 genes), blue (class 2 genes), and green (class 3 genes). fliA (encoding σ28) and flgM are included as class 2 genes in C. jejuni, but these genes are dependent only partially on σ54 for expression. Formation of the flagellar T3SS (which is composed of FlhA, FlhB, FliO, FliP, FliQ, and FliR) has been proposed to create a signal detected by the FlgS sensor kinase, resulting in autophosphorylation of the protein. Phosphotransfer to the FlgR response regulator activates the protein, allowing for interactions with and stimulation of σ54. The FlhF GTPase is likely involved in a separate pathway that converges with or functions downstream of the FlgSR-T3SS pathway to fully activate expression of σ54-dependent class 2 genes. The T3SS facilitates the ordered secretion of the class 2 rod, ring, and hook proteins to complete the HBB complex. Secretion of the antisigma factor FlgM through the HBB complex relieves repression of σ28 activity, resulting in expression of class 3 genes. The class 3 genes include flaA, which encodes the major flagellin, and those for other minor filament proteins. Other class 3 genes of C. jejuni appear to encode proteins not involved in motility and, instead, may be involved in virulence or colonization of C. jejuni. Abbreviations: HBB, hook-basal body; T3SS, type III secretion system.

Text mining of the figure suggests these Homo sapiens genes: KNTC1, CFLAR, FLG
